Enolase (gene ENO, UniProt Q870B9, HMDBP13320); also called 2-phospho-D-glycerate hydro-lyase, 2-phosphoglycerate dehydratase

Organism: Rhodotorula mucilaginosa
EC: 4.2.1.11
Domains: Enolase_C (PF00113), Enolase_N (PF03952)

Pathways
glycolysis

Gene Ontology
Biological process: glycolysis
Cellular component: phosphopyruvate hydratase complex
Molecular function: phosphopyruvate hydratase activity; magnesium ion binding